Causal activity model. Organism: Mus musculus, Homo sapiens.

1. DNA binding, enabled by PDS5B [PMID 19412548]
2. DNA binding, enabled by Pds5b [PMID 19412548]

Gene products: PDS5B, Pds5b

Model: human-PDS5B-DNA binding